L-cysteinyl-L-histidinylsulfoxide synthase
Rhea reaction RHEA:42676

Enzyme classification: EC 1.14.99.52, L-cysteinyl-L-histidinylsulfoxide synthase
Equation: L-histidine + L-cysteine + O2 = L-alanin-3-yl L-histidin-5-yl sulfoxide + H2O
Left side:
- L-histidine [L-histidine zwitterion]: CHEBI:57595; formula C6H9N3O2, charge 0; SMILES [NH3+][C@@H](Cc1c[nH]cn1)C(=O)[O-]
- L-cysteine [L-cysteine zwitterion]: CHEBI:35235; formula C3H7NO2S, charge 0; SMILES [NH3+][C@@H](CS)C(=O)[O-]
- O2 [dioxygen]: CHEBI:15379; formula O2, charge 0; SMILES O=O
Right side:
- L-alanin-3-yl L-histidin-5-yl sulfoxide [S-(5-histidyl)cysteine sulfoxide dizwitterion]: CHEBI:82728; formula C9H14N4O5S, charge 0; SMILES [NH3+][C@@H](Cc1nc[nH]c1S(=O)C[C@H]([NH3+])C(=O)[O-])C(=O)[O-]
- H2O [water]: CHEBI:15377; formula H2O, charge 0; SMILES O
Reaction SMILES (left to right): [NH3+][C@@H](CC1=CNC=N1)C(=O)[O-].[NH3+][C@@H](CS)C(=O)[O-].O=O>>[NH3+][C@@H](CC1=C(S(=O)C[C@H]([NH3+])C(=O)[O-])NC=N1)C(=O)[O-].[H]O[H]
Status: approved, chemically balanced.
Cross-references: MetaCyc RXN-15802; KEGG R11015

Literature: PMID:23877651, PMID:21247153, PMID:24016264, PMID:24684381
